MNXR168013: reaction in the MetaNetX namespace

Reaction: ethanolamine (MNXM218) + 1-octadecanoyl-2-(4Z,7Z,10Z,13Z,16Z,19Z-docosahexaenoyl)-sn-glycero-3-phosphoserine (MNXM78789) = 1-octadecanoyl-2-(4Z,7Z,10Z,13Z,16Z,19Z-docosahexaenoyl)-sn-glycero-3-phosphoethanolamine (MNXM71634) + L-serine (MNXM737787)
Mass and charge balanced.
Compounds:
- ethanolamine (MNXM218; chebi:57603), C2H8NO, charge 1, SMILES [NH3+]CCO
- 1-octadecanoyl-2-(4Z,7Z,10Z,13Z,16Z,19Z-docosahexaenoyl)-sn-glycero-3-phosphoserine (MNXM78789; chebi:78265), C46H77NO10P, charge -1, SMILES CC/C=C\C/C=C\C/C=C\C/C=C\C/C=C\C/C=C\CCC(=O)O[C@H](COC(=O)CCCCCCCCCCCCCCCCC)COP(=O)([O-])OC[C@H]([NH3+])C(=O)[O-]
- 1-octadecanoyl-2-(4Z,7Z,10Z,13Z,16Z,19Z-docosahexaenoyl)-sn-glycero-3-phosphoethanolamine (MNXM71634; chebi:78266), C45H78NO8P, charge 0, SMILES CC/C=C\C/C=C\C/C=C\C/C=C\C/C=C\C/C=C\CCC(=O)O[C@H](COC(=O)CCCCCCCCCCCCCCCCC)COP(=O)([O-])OCC[NH3+]
- L-serine (MNXM737787; chebi:33384), C3H7NO3, charge 0, SMILES [NH3+][C@@H](CO)C(=O)[O-]

The same reaction in each source database:
- Rhea 41492: 1-octadecanoyl-2-(4Z,7Z,10Z,13Z,16Z,19Z-docosahexaenoyl)-sn-glycero-3-phosphoethanolamine + L-serine = 1-octadecanoyl-2-(4Z,7Z,10Z,13Z,16Z,19Z-docosahexaenoyl)-sn-glycero-3-phosphoserine + ethanolamine
